Organism: Brucella suis biovar 1 (strain 1330)

Sub-pathway: heme A from heme O
Step 1 of 1: Heme A synthase, gene ctaA (BR0787), UniProt Q8G1D1, EC 1.17.99.9
  Fe(II)-heme o + 2 A + H2O => Fe(II)-heme a + 2 AH2 [RHEA:63388]
  Cofactors: heme b
  Location: Cell membrane; Multi-pass membrane protein
  Function: Catalyzes the conversion of heme O to heme A by two successive hydroxylations of the methyl group at C8. The first hydroxylation forms heme I, the second hydroxylation results in an unstable dihydroxymethyl group, which spontaneously dehydrates, resulting in the formyl group of heme A.
  Evidence for the pathway: by sequence model

Pathway: heme A biosynthesis (porphyrin-containing compound metabolism) in Brucella suis biovar 1 (strain 1330).
